RHEA:80127: a ganglioside GA1 (d18:1(4E)) + 3'-phosphoadenylyl sulfate = a ganglioside SM1b (d18:1(4E)) + adenosine 3',5'-bisphosphate + H(+)

Left side:
- a ganglioside GA1 (d18:1(4E)) [β-D-Gal-(1→3)-β-D-GalNAc-(1→4)-β-D-Gal-(1→4)-β-D-Glc-(1↔1')-Cer]: CHEBI:27938; formula C45H79N2O23R, charge 0; SMILES *C(=O)N[C@@H](CO[C@@H]1O[C@H](CO)[C@@H](O[C@@H]2O[C@H](CO)[C@H](O[C@@H]3O[C@H](CO)[C@H](O)[C@H](O[C@@H]4O[C@H](CO)[C@H](O)[C@H](O)[C@H]4O)[C@H]3NC(C)=O)[C@H](O)[C@H]2O)[C@H](O)[C@H]1O)[C@H](O)/C=C/CCCCCCCCCCCCC
- 3'-phosphoadenylyl sulfate [3'-phosphonato-5'-adenylyl sulfate(4−)]: CHEBI:58339; formula C10H11N5O13P2S, charge -4; SMILES Nc1ncnc2c1ncn2[C@@H]1O[C@H](COP(=O)([O-])OS(=O)(=O)[O-])[C@@H](OP(=O)([O-])[O-])[C@H]1O
Right side:
- a ganglioside SM1b (d18:1(4E)) [SO3-3-β-D-galactosyl-(1→3)-N-acetyl-β-D-galactosaminyl-(1→4)-β-D-galactosyl-(1→4)-β-D-glucosyl-(1↔1')-ceramide(d18:1(4E))(1−)]: CHEBI:142160; formula C45H78N2O26SR, charge -1; SMILES *C(=O)N[C@@H](CO[C@@H]1O[C@H](CO)[C@@H](O[C@@H]2O[C@H](CO)[C@H](O[C@@H]3O[C@H](CO)[C@H](O)[C@H](O[C@@H]4O[C@H](CO)[C@H](O)[C@H](OS(=O)(=O)[O-])[C@H]4O)[C@H]3NC(C)=O)[C@H](O)[C@H]2O)[C@H](O)[C@H]1O)[C@H](O)/C=C/CCCCCCCCCCCCC
- adenosine 3',5'-bisphosphate [adenosine 3',5'-bismonophosphate(4−)]: CHEBI:58343; formula C10H11N5O10P2, charge -4; SMILES Nc1ncnc2c1ncn2[C@@H]1O[C@H](COP(=O)([O-])[O-])[C@@H](OP(=O)([O-])[O-])[C@H]1O
- H(+) [hydron]: CHEBI:15378; formula H, charge 1; SMILES [H+]
Reaction SMILES (left to right): *C(=O)N[C@@H](CO[C@@H]1O[C@H](CO)[C@@H](O[C@@H]2O[C@H](CO)[C@H](O[C@@H]3O[C@H](CO)[C@H](O)[C@H](O[C@@H]4O[C@H](CO)[C@H](O)[C@H](O)[C@H]4O)[C@H]3NC(C)=O)[C@H](O)[C@H]2O)[C@H](O)[C@H]1O)[C@H](O)/C=C/CCCCCCCCCCCCC.NC1=NC=NC2=C1N=CN2[C@@H]1O[C@H](COP(=O)([O-])OS(=O)(=O)[O-])[C@@H](OP(=O)([O-])[O-])[C@H]1O>>*C(=O)N[C@@H](CO[C@@H]1O[C@H](CO)[C@@H](O[C@@H]2O[C@H](CO)[C@H](O[C@@H]3O[C@H](CO)[C@H](O)[C@H](O[C@@H]4O[C@H](CO)[C@H](O)[C@H](OS(=O)(=O)[O-])[C@H]4O)[C@H]3NC(C)=O)[C@H](O)[C@H]2O)[C@H](O)[C@H]1O)[C@H](O)/C=C/CCCCCCCCCCCCC.NC1=NC=NC2=C1N=CN2[C@@H]1O[C@H](COP(=O)([O-])[O-])[C@@H](OP(=O)([O-])[O-])[C@H]1O.[H+]
Status: preliminary, chemically balanced.
Comment: child reaction of RHEA:79203, where the sphingoid base is represented by sphingosine (d18:1(4E)) which is the most prevalent sphingoid base in human. Based on the Galactosylceramide sulfotransferase catalytic activity of enzymes such as GAL3ST1 (Q99999) we infer this reaction takes place.
Specific form of: a ganglioside GA1 + 3'-phosphoadenylyl sulfate = a ganglioside SM1b + adenosine 3',5'-bisphosphate + H(+) (RHEA:79203)
